NgnO3, Dioxygenase (MITE MITE0000111; uniprot UPI0010058256, genpept AXG22416.1)

Organism: Nocardia argentinensis
Cluster: nargenicin A1, nargenicin A1 (MIBiG BGC0002024)

Reaction 1: oxidation, other. NgnO3 catalyzes the formation of the ether bridge moiety at position C8/C13 of the substrate molecules.
  CO[C@H]1CC2C=CC3C[C@H](O)[C@H](C)[C@@H](O)C3C2C(C)=C[C@@H](C)[C@@H]([C@@H](C)O)OC1=O => CO[C@H]1CC2C=CC3C4[C@H](O)[C@@H](C)[C@@H](O)[C@@H]3OC24C(C)=C[C@@H](C)[C@@H]([C@@H](C)O)OC1=O
  reaction SMARTS: [#6@:1]1(\[#6:28])-[#6@@:2](\[#8:29])-[#6:3]-[#6:4]2-[#6:7]=[#6:8]-[#6:9]3-[#6:18]-[#6@:17](\[#8:19]-[#6:20])-[#6:16](=[#8:21])-[#8:15]/[#6@:14](-[#6@:22](/[#8:24])-[#6:23])-[#6@:13](/[#6:25])-[#6:12]=[#6:11](-[#6:26])-[#6:10]-3-[#6:5]-2-[#6@@:6]-1/[#8:27]>>[#6@:1]1(\[#6:28])-[#6@@:2](\[#8:29])-[#6@@:3]2/[#8]/[#6@@&H1:10]34-[#6:11](-[#6:26])=[#6:12]-[#6@@:13](/[#6:25])-[#6@@:14](-[#6@:22](/[#8:24])-[#6:23])/[#8:15]-[#6:16](=[#8:21])-[#6@@:17](\[#8:19]-[#6:20])-[#6:18]-[#6:9]-3-[#6:8]=[#6:7]-[#6:4]-2-[#6:5]-4-[#6@@:6]-1/[#8:27]
  evidence: Knock-out studies; doi:10.1021/acschembio.9b01034

References: doi:10.1021/acschembio.9b01034